Organism: Homo sapiens

Receptors in cell-cell communication lists:
1. TNFRSF11B (Tumor necrosis factor receptor superfamily member 11B): listed by Cellinker (via LIANA)

Ligand: IL7R
Protein name: Interleukin-7 receptor subunit alpha